Glycan: (Glc)1 (LAra)1
KEGG glycan G00688

## Properties
Mass: 312.3
Composition: (Glc)1 (LAra)1

## Comment
Same as: C01625
